EC 1.8.5.4: sulfide:quinone reductase (BRENDA) (part 2 of 4)
Reaction: n HS- + n quinone

KM:
- Michaelis-Menten kinetics; Caldivirga maquilingensis [Lencina 2020]
- Michaelis-Menten steady-state kinetic study of the mutant versus wild-type enzymes; Thiocapsa roseopersicina [Duzs 2021]
- 0.0016 mM for ubiquinone-4 (in 50 mM Tris-HCl, pH 7.4, 40°C); Aquifex aeolicus [Marcia 2010a]
- 0.0016 mM for ubiquinone-4 (pH 7.4, temperature not specified in the publication); Aquifex aeolicus [Marcia 2010a]
- 0.002 mM for decylubiquinone (in 10 mM bis-Tris-HCl, pH 6.5, temperature not specified in the publication); Rhodobacter capsulatus [Schuetz 1997]
- 0.002 mM for Sulfide (in 10 mM bis-Tris-HCl, pH 6.5, temperature not specified in the publication); Rhodobacter capsulatus [Schuetz 1997]
- 0.00216 mM for decylubiquinone (in 50 mM Tris-HCl, pH 7.4, 40°C); Aquifex aeolicus [Marcia 2010a]
- 0.00216 mM for decylubiquinone (pH 7.4, temperature not specified in the publication); Aquifex aeolicus [Marcia 2010a]
- 0.0028 mM for Sulfide (in 50 mM 2-[bis(2-hydroxyethyl)amino]-2-(hydroxymethyl)propane-1,3-diol (pH 6.5), temperature not specified in the publication); Acidithiobacillus ferrooxidans [Cherney 2010]
- 0.00297 mM for Sulfide (wild type enzyme, at pH 7.0 and 23°C); Acidithiobacillus ferrooxidans [Zhang 2014]
- 0.003 mM for decylubiquinone (mutant enzyme H196A, in 250 mM Tris-HCl (pH 8.0), temperature not specified in the publication); Rhodobacter capsulatus [Griesbeck 2002]
- 0.003 mM for decylubiquinone (wild type enzyme, in 250 mM Tris-HCl (pH 8.0), temperature not specified in the publication); Rhodobacter capsulatus [Griesbeck 2002]
- 0.0031 mM for decylubiquinone (in 50 mM Bis-Tris (pH 6.5), temperature not specified in the publication); Paracoccus denitrificans [Schuetz 1998]
- 0.00343 mM for decylubiquinone (wild type enzyme, at pH 7.0 and 23°C); Acidithiobacillus ferrooxidans [Zhang 2014]
- 0.00425 mM for decylubiquinone (mutant enzyme C128A, at pH 7.0 and 23°C); Acidithiobacillus ferrooxidans [Zhang 2014]
- 0.005 mM for decylubiquinone (in 50 mM Bis-Tris (pH 7.0), at 20°C); Aquifex aeolicus [Nuebel 2000]
- 0.005 mM for Sulfide (mutant enzyme H132A, at pH 7.0 and 23°C); Acidithiobacillus ferrooxidans [Zhang 2014]
- 0.005 mM for Sulfide (wild type enzyme, in 250 mM Tris-HCl (pH 8.0), temperature not specified in the publication); Rhodobacter capsulatus [Griesbeck 2002]
- 0.0054 mM for decylubiquinone (mutant enzyme H132A, at pH 7.0 and 23°C); Acidithiobacillus ferrooxidans [Zhang 2014]
- 0.0054 mM for ubiquinone-1 (in 50 mM Tris-HCl, pH 7.4, 40°C); Aquifex aeolicus [Marcia 2010a]
- 0.0054 mM for ubiquinone-1 (pH 7.4, temperature not specified in the publication); Aquifex aeolicus [Marcia 2010a]
- 0.00553 mM for Sulfide (mutant enzyme C128S, at pH 7.0 and 23°C); Acidithiobacillus ferrooxidans [Zhang 2014]
- 0.0056 mM for Sulfide (mutant enzyme C128A, at pH 7.0 and 23°C); Acidithiobacillus ferrooxidans [Zhang 2014]
- 0.00585 mM for decylubiquinone (mutant enzyme C128S, at pH 7.0 and 23°C); Acidithiobacillus ferrooxidans [Zhang 2014]
- 0.00594 mM for Sulfide (in 50 mM Tris-HCl, pH 7.4, 40°C); Aquifex aeolicus [Marcia 2010a]
- 0.00594 mM for Sulfide (pH 7.4, temperature not specified in the publication); Aquifex aeolicus [Marcia 2010a]
- 0.0064 mM for decylubiquinone (20 mM Tris-HCl, pH 8.0, at 22°C); Arenicola marina [Theissen 2008]
- 0.00643 mM for ubiquinone-9 (in 50 mM Tris-HCl, pH 7.4, 40°C); Aquifex aeolicus [Marcia 2010a]
- 0.00643 mM for ubiquinone-9 (pH 7.4, temperature not specified in the publication); Aquifex aeolicus [Marcia 2010a]
- 0.008 mM for Sulfide (in 10 mM HEPES, pH 7.4, 10 mM MgCl, 10 mM KCl, at 22°C); Pseudanabaena limnetica [Arieli 1994]
- 0.0109 mM for Sulfide (cosubstrates cyanide, ubiquinone-1, pH 8.5, 25°C); Homo sapiens [Jackson 2012]
- 0.0109 mM for Sulfide (with coenzyme Q and cyanide as cosubstrates, at pH 8.0 and 25°C); Homo sapiens [Jackson 2015]
- 0.011 mM for Sulfide (in 50 mM Bis-Tris (pH 7.0), at 20°C); Aquifex aeolicus [Nuebel 2000]
- 0.011 mM for Sulfide (mutant enzyme H131A, in 250 mM Tris-HCl (pH 8.0), temperature not specified in the publication); Rhodobacter capsulatus [Griesbeck 2002]
- 0.013 mM for Sulfide (cosubstrates sulfite, ubiquinone-1, pH 7.5, 25°C); Homo sapiens [Jackson 2012]
- 0.013 mM for Sulfide (with coenzyme Q and sulfite as cosubstrates, at pH 8.0 and 25°C); Homo sapiens [Jackson 2015]
- 0.014 mM for coenzyme Q (with cyanide and sulfide as cosubstrates, at pH 8.0 and 25°C); Homo sapiens [Jackson 2015]
- 0.014 mM for ubiquinone-1 (cosubstrates cyanide, sulfide, pH 8.5, 25°C); Homo sapiens [Jackson 2012]
- 0.014 mM for ubiquinone-2 (apparent value, at pH 7.0, temperature not specified in the publication); Acidithiobacillus ferrooxidans [Wakai 2007]
- 0.015 mM for Sulfide (mutant enzyme H196A, in 250 mM Tris-HCl (pH 8.0), temperature not specified in the publication); Rhodobacter capsulatus [Griesbeck 2002]
- 0.019 mM for coenzyme Q (with sulfite and sulfide as cosubstrates, at pH 8.0 and 25°C); Homo sapiens [Jackson 2015]
- 0.0199 mM for ubiquinone-1 (cosubstrates sulfite, sulfide, pH 7.5, 25°C); Homo sapiens [Jackson 2012]
- 0.02 mM for Sulfide (in 10 mM potassium HEPES (pH 7.4), 10 mM MgCl2, 10 mM KCl, temperature not specified in the publication); Aphanothece halophytica, Pseudanabaena limnetica [Bronstein 2000]
- 0.022 mM for decylubiquinone (in 50 mM 2-[bis(2-hydroxyethyl)amino]-2-(hydroxymethyl)propane-1,3-diol (pH 6.5), temperature not specified in the publication); Acidithiobacillus ferrooxidans [Cherney 2010]
- 0.026 mM for Sulfide (in 50 mM Bis-Tris (pH 6.5), temperature not specified in the publication); Paracoccus denitrificans [Schuetz 1998]
- 0.027 mM for decylubiquinone (mutant enzyme H131A, in 250 mM Tris-HCl (pH 8.0), temperature not specified in the publication); Rhodobacter capsulatus [Griesbeck 2002]
- 0.0274 mM for duroquinone (recombinant wild-type enzyme, pH 8.0, 25°C); Thiocapsa roseopersicina [Duzs 2021]
- 0.0275 mM for duroquinone (recombinant mutant C49A, pH 8.0, 25°C); Thiocapsa roseopersicina [Duzs 2021]
- 0.028 mM for decylubiquinone (Km above 0.028 mM, mutant enzyme V300D, in 250 mM Tris-HCl (pH 8.0), temperature not specified in the publication); Rhodobacter capsulatus [Griesbeck 2002]
- 0.03 mM for decylubiquinone (pH 7.5, 60°C, membrane-bound wild-type enzyme); Caldivirga maquilingensis [Lencina 2013]
- 0.03 mM for decylubiquinone (pH 7.5, 60°C, wild-type enzyme); Caldivirga maquilingensis [Lencina 2013]
- 0.031 mM for plastoquinone-1 (in 10 mM HEPES, pH 7.4, 10 mM MgCl, 10 mM KCl, at 22°C); Pseudanabaena limnetica [Arieli 1994]
- 0.032 mM for decylubiquinone (pH 7.5, 60°C, membrane-bound mutant enzyme M380N); Caldivirga maquilingensis [Lencina 2013]
- 0.033 mM for decylubiquinone (pH 7.5, 60°C, membrane-bound mutant enzyme Y383Q/F384K); Caldivirga maquilingensis [Lencina 2013]
- 0.0358 mM for duroquinone (recombinant mutant C332A, pH 8.0, 25°C); Thiocapsa roseopersicina [Duzs 2021]
- 0.036 mM for decylubiquinone (pH 7.5, 60°C, cytoplasmic mutant enzyme Y383Q/F384K); Caldivirga maquilingensis [Lencina 2013]
- 0.04 mM for plastoquinone-1 (in 10 mM potassium HEPES (pH 7.4), 10 mM MgCl2, 10 mM KCl, temperature not specified in the publication); Aphanothece halophytica, Pseudanabaena limnetica [Bronstein 2000]
- 0.0419 mM for duroquinone (recombinant mutant C272A, pH 8.0, 25°C); Thiocapsa roseopersicina [Duzs 2021]
- 0.042 mM for Sulfide (apparent value, at pH 7.0, temperature not specified in the publication); Acidithiobacillus ferrooxidans [Wakai 2007]
- 0.046 mM for Sulfide (pH 7.5, 60°C, membrane-bound mutant enzyme Y383Q/F384K); Caldivirga maquilingensis [Lencina 2013]
- 0.073 mM for Sulfide (pH 7.5, 60°C, membrane-bound mutant enzyme M380N); Caldivirga maquilingensis [Lencina 2013]
- 0.077 mM for Sulfide (pH 7.5, 60°C, cytoplasmic mutant enzyme Y383Q/F384K); Caldivirga maquilingensis [Lencina 2013]
- 0.077 mM for Sulfide (pH 7.5, 60°C, membrane-bound wild-type enzyme); Caldivirga maquilingensis [Lencina 2013]
- 0.077 mM for Sulfide (pH 7.5, 60°C, wild-type enzyme); Caldivirga maquilingensis [Lencina 2013]
- 0.155 mM for Na2S (recombinant mutant C332A, pH 8.0, 25°C); Thiocapsa roseopersicina [Duzs 2021]
- 0.174 mM for sulfite (cosubstrates sulfide, ubiquinone-1, pH 7.5, 25°C); Homo sapiens [Jackson 2012]
- 0.174 mM for sulfite (with coenzyme Q and sulfide as cosubstrates, at pH 8.0 and 25°C); Homo sapiens [Jackson 2015]
- 0.183 mM for Na2S (recombinant mutant C272A, pH 8.0, 25°C); Thiocapsa roseopersicina [Duzs 2021]
- 0.209 mM for Na2S (recombinant wild-type enzyme, pH 8.0, 25°C); Thiocapsa roseopersicina [Duzs 2021]
- 0.23 mM for Sulfide (20 mM Tris-HCl, pH 8.0, at 22°C); Arenicola marina [Theissen 2008]
- 0.23 mM for Sulfide (enzyme in nanodiscs, at pH 6.8 and 25°C); Homo sapiens [Landry 2017]
- 0.315 mM for Sulfide (cosubstrates sulfide, ubiquinone-1, pH 7.0, 25°C); Homo sapiens [Jackson 2012]
- 0.315 mM for Sulfide (with coenzyme Q as cosubstrate, at pH 8.0 and 25°C); Homo sapiens [Jackson 2015]
- 0.32 mM for Sulfide (pH 7.4, 25°C); Homo sapiens [Libiad 2014]
- 0.34 mM for Na2S (recombinant mutant C49A, pH 8.0, 25°C); Thiocapsa roseopersicina [Duzs 2021]
- 0.35 mM for Sulfide (solubilized enzyme, at pH 6.8 and 25°C); Homo sapiens [Landry 2017]
- 0.4 mM for Sulfide (Km above 0.4 mM, mutant enzyme V300D, in 250 mM Tris-HCl (pH 8.0), temperature not specified in the publication); Rhodobacter capsulatus [Griesbeck 2002]
- 0.65 mM for cyanide (cosubstrates sulfide, ubiquinone-1, pH 8.5, 25°C); Homo sapiens [Jackson 2012]
- 0.65 mM for cyanide (with coenzyme Q and sulfide as cosubstrates, at pH 8.0 and 25°C); Homo sapiens [Jackson 2015]
- 1.95 mM for Sulfide (recombinant enzyme, at pH 7.4 and 47°C); Chlorobaculum tepidum [Shuman 2016]
- 2-3 mM for cysteine (pH 7.4, 25°C); Homo sapiens [Libiad 2014]
- 2.6 mM for cyanide (20 mM Tris-HCl, pH 8.0, at 22°C); Arenicola marina [Theissen 2008]
- 22 mM for homocysteine (pH 7.4, 25°C); Homo sapiens [Libiad 2014]
- 22 mM for reduced glutathione (pH 7.4, 25°C); Homo sapiens [Libiad 2014]

kcat:
- 0.1 s-1 for 2,3-dimethyl-1,4-naphthoquinone (at 50°C, pH 6.5); Acidianus ambivalens [Brito 2009]
- 0.1 s-1 for Sulfide (mutant enzyme C160A, at pH 7.0 and 23°C); Acidithiobacillus ferrooxidans [Zhang 2014]
- 0.1 s-1 for Sulfide (mutant enzyme C356S, at pH 7.0 and 23°C); Acidithiobacillus ferrooxidans [Zhang 2014]
- 0.15 s-1 for menadione (at 50°C, pH 6.5); Acidianus ambivalens [Brito 2009]
- 0.19 s-1 for duroquinone (recombinant mutant C332A, pH 8.0, 25°C); Thiocapsa roseopersicina [Duzs 2021]
- 0.19 s-1 for Na2S (recombinant mutant C332A, pH 8.0, 25°C); Thiocapsa roseopersicina [Duzs 2021]
- 0.3 s-1 for Sulfide (mutant enzyme C198A, at pH 7.0 and 23°C); Acidithiobacillus ferrooxidans [Zhang 2014]
- 0.38 s-1 for decylubiquinone (at 50°C, pH 6.5); Acidianus ambivalens [Brito 2009]
- 0.43 s-1 for caldariella quinone (at 50°C, pH 6.5); Acidianus ambivalens [Brito 2009]
- 0.5 s-1 for Sulfide (mutant enzyme C160S, at pH 7.0 and 23°C); Acidithiobacillus ferrooxidans [Zhang 2014]
- 0.6 s-1 for decylubiquinone (pH 7.5, 60°C, membrane-bound wild-type enzyme); Caldivirga maquilingensis [Lencina 2013]
- 0.6 s-1 for Sulfide (pH 7.5, 60°C, membrane-bound wild-type enzyme); Caldivirga maquilingensis [Lencina 2013]
- 0.62 s-1 for decylubiquinone (pH 7.5, 60°C, membrane-bound mutant enzyme M380N); Caldivirga maquilingensis [Lencina 2013]
- 0.62 s-1 for Sulfide (pH 7.5, 60°C, membrane-bound mutant enzyme M380N); Caldivirga maquilingensis [Lencina 2013]
- 0.82 s-1 for decylubiquinone (pH 7.5, 60°C, membrane-bound mutant enzyme Y383Q/F384K); Caldivirga maquilingensis [Lencina 2013]
- 0.82 s-1 for Sulfide (pH 7.5, 60°C, membrane-bound mutant enzyme Y383Q/F384K); Caldivirga maquilingensis [Lencina 2013]
- 1 s-1 for Sulfide (mutant enzyme C128A, at pH 7.0 and 23°C); Acidithiobacillus ferrooxidans [Zhang 2014]
- 1.01 s-1 for duroquinone (recombinant mutant C272A, pH 8.0, 25°C); Thiocapsa roseopersicina [Duzs 2021]
- 1.01 s-1 for Na2S (recombinant mutant C272A, pH 8.0, 25°C); Thiocapsa roseopersicina [Duzs 2021]
- 1.2 s-1 for decylubiquinone (pH 7.5, 60°C, cytoplasmic mutant enzyme Y383Q/F384K); Caldivirga maquilingensis [Lencina 2013]
- 1.2 s-1 for Sulfide (pH 7.5, 60°C, cytoplasmic mutant enzyme Y383Q/F384K); Caldivirga maquilingensis [Lencina 2013]
- 1.4 s-1 for Sulfide (mutant enzyme H132A, at pH 7.0 and 23°C); Acidithiobacillus ferrooxidans [Zhang 2014]
- 1.6 s-1 for Sulfide (mutant enzyme C128S, at pH 7.0 and 23°C); Acidithiobacillus ferrooxidans [Zhang 2014]
- 1.64 s-1 for duroquinone (recombinant wild-type enzyme, pH 8.0, 25°C); Thiocapsa roseopersicina [Duzs 2021]
- 1.64 s-1 for Na2S (recombinant wild-type enzyme, pH 8.0, 25°C); Thiocapsa roseopersicina [Duzs 2021]
- 113 s-1 for reduced glutathione (pH 7.4, 25°C); Homo sapiens [Libiad 2014]
- 18.5 s-1 for Sulfide (with coenzyme Q as cosubstrate, at pH 8.0 and 25°C); Homo sapiens [Jackson 2015]
- 2.46 s-1 for duroquinone (recombinant mutant C49A, pH 8.0, 25°C); Thiocapsa roseopersicina [Duzs 2021]
- 2.46 s-1 for Na2S (recombinant mutant C49A, pH 8.0, 25°C); Thiocapsa roseopersicina [Duzs 2021]
- 330 s-1 for cyanide (cosubstrates sulfide, ubiquinone-1, pH 8.5, 25°C); Homo sapiens [Jackson 2012]
- 330 s-1 for cyanide (with coenzyme Q and sulfide as cosubstrates, at pH 8.0 and 25°C); Homo sapiens [Jackson 2015]
- 343 s-1 for Sulfide (cosubstrates cyanide, ubiquinone-1, pH 8.5, 25°C); Homo sapiens [Jackson 2012]
- 343 s-1 for Sulfide (with coenzyme Q and cyanide as cosubstrates, at pH 8.0 and 25°C); Homo sapiens [Jackson 2015]
- 360 s-1 for coenzyme Q (with cyanide and sulfide as cosubstrates, at pH 8.0 and 25°C); Homo sapiens [Jackson 2015]
- 360 s-1 for ubiquinone-1 (cosubstrates cyanide, sulfide, pH 8.5, 25°C); Homo sapiens [Jackson 2012]
- 364 s-1 for coenzyme Q (with sulfite and sulfide as cosubstrates, at pH 8.0 and 25°C); Homo sapiens [Jackson 2015]
- 364 s-1 for ubiquinone-1 (cosubstrates sulfite, sulfide, pH 7.5, 25°C); Homo sapiens [Jackson 2012]
- 368 s-1 for sulfite (cosubstrates sulfide, ubiquinone-1, pH 7.5, 25°C); Homo sapiens [Jackson 2012]
- 368 s-1 for sulfite (with coenzyme Q and sulfide as cosubstrates, at pH 8.0 and 25°C); Homo sapiens [Jackson 2015]
- 379 s-1 for Sulfide (cosubstrates sulfite, ubiquinone-1, pH 7.5, 25°C); Homo sapiens [Jackson 2012]
- 379 s-1 for Sulfide (with coenzyme Q and sulfite as cosubstrates, at pH 8.0 and 25°C); Homo sapiens [Jackson 2015]
- 54 s-1 for Sulfide (recombinant enzyme, at pH 7.4 and 47°C); Chlorobaculum tepidum [Shuman 2016]
- 6.5 s-1 for Sulfide (wild type enzyme, at pH 7.0 and 23°C); Acidithiobacillus ferrooxidans [Zhang 2014]
- 62 s-1 for Sulfide (solubilized enzyme, at pH 6.8 and 25°C); Homo sapiens [Landry 2017]
- 65 s-1 for Sulfide (cosubstrates sulfide, ubiquinone-1, pH 7.0, 25°C); Homo sapiens [Jackson 2012]
- 65 s-1 for Sulfide (with coenzyme Q as cosubstrate, at pH 8.0 and 25°C); Homo sapiens [Jackson 2015]
- 74 s-1 for Sulfide (pH 7.4, 25°C); Homo sapiens [Libiad 2014]
- 84 s-1 for Sulfide (enzyme in nanodiscs, at pH 6.8 and 25°C); Homo sapiens [Landry 2017]
- 92 s-1 for homocysteine (pH 7.4, 25°C); Homo sapiens [Libiad 2014]
- 94 s-1 for cysteine (pH 7.4, 25°C); Homo sapiens [Libiad 2014]

kcat/KM:
- 1.23 mM-1 s-1 for Na2S (recombinant mutant C332A, pH 8.0, 25°C); Thiocapsa roseopersicina [Duzs 2021]
- 180 mM-1 s-1 for Sulfide (mutant enzyme C128A, at pH 7.0 and 23°C); Acidithiobacillus ferrooxidans [Zhang 2014]
- 180 mM-1 s-1 for Sulfide (solubilized enzyme, at pH 6.8 and 25°C); Homo sapiens [Landry 2017]
- 1890 mM-1 s-1 for decylubiquinone (wild type enzyme, at pH 7.0 and 23°C); Acidithiobacillus ferrooxidans [Zhang 2014]
- 19000 mM-1 s-1 for coenzyme Q (with sulfite and sulfide as cosubstrates, at pH 8.0 and 25°C); Homo sapiens [Jackson 2015]
- 19000 mM-1 s-1 for ubiquinone-1 (cosubstrates sulfite, sulfide, pH 7.5, 25°C); Homo sapiens [Jackson 2012]
- 2.3 mM-1 s-1 for Sulfide (pH 7.4, 25°C); Homo sapiens [Libiad 2014]
- 210 mM-1 s-1 for Sulfide (with coenzyme Q as cosubstrate, at pH 8.0 and 25°C); Homo sapiens [Jackson 2015]
- 2100 mM-1 s-1 for Sulfide (cosubstrates sulfide, ubiquinone-1, pH 7.0, 25°C); Homo sapiens [Jackson 2012]
- 2100 mM-1 s-1 for sulfite (cosubstrates sulfide, ubiquinone-1, pH 7.5, 25°C); Homo sapiens [Jackson 2012]
- 2100 mM-1 s-1 for sulfite (with coenzyme Q and sulfide as cosubstrates, at pH 8.0 and 25°C); Homo sapiens [Jackson 2015]
- 2190 mM-1 s-1 for Sulfide (wild type enzyme, at pH 7.0 and 23°C); Acidithiobacillus ferrooxidans [Zhang 2014]
- 24.11 mM-1 s-1 for duroquinone (recombinant mutant C272A, pH 8.0, 25°C); Thiocapsa roseopersicina [Duzs 2021]
- 240 mM-1 s-1 for decylubiquinone (mutant enzyme C128A, at pH 7.0 and 23°C); Acidithiobacillus ferrooxidans [Zhang 2014]
- 250 mM-1 s-1 for decylubiquinone (mutant enzyme H132A, at pH 7.0 and 23°C); Acidithiobacillus ferrooxidans [Zhang 2014]
- 270 mM-1 s-1 for decylubiquinone (mutant enzyme C128S, at pH 7.0 and 23°C); Acidithiobacillus ferrooxidans [Zhang 2014]
- 270 mM-1 s-1 for Sulfide (mutant enzyme H132A, at pH 7.0 and 23°C); Acidithiobacillus ferrooxidans [Zhang 2014]
- 27000 mM-1 s-1 for coenzyme Q (with cyanide and sulfide as cosubstrates, at pH 8.0 and 25°C); Homo sapiens [Jackson 2015]
- 27000 mM-1 s-1 for ubiquinone-1 (cosubstrates cyanide, sulfide, pH 8.5, 25°C); Homo sapiens [Jackson 2012]
- 290 mM-1 s-1 for Sulfide (mutant enzyme C128S, at pH 7.0 and 23°C); Acidithiobacillus ferrooxidans [Zhang 2014]
- 29000 mM-1 s-1 for Sulfide (cosubstrates sulfite, ubiquinone-1, pH 7.5, 25°C); Homo sapiens [Jackson 2012]
- 29000 mM-1 s-1 for Sulfide (with coenzyme Q and sulfite as cosubstrates, at pH 8.0 and 25°C); Homo sapiens [Jackson 2015]
- 31000 mM-1 s-1 for Sulfide (cosubstrates cyanide, ubiquinone-1, pH 8.5, 25°C); Homo sapiens [Jackson 2012]
- 31000 mM-1 s-1 for Sulfide (with coenzyme Q and cyanide as cosubstrates, at pH 8.0 and 25°C); Homo sapiens [Jackson 2015]
- 370 mM-1 s-1 for Sulfide (enzyme in nanodiscs, at pH 6.8 and 25°C); Homo sapiens [Landry 2017]
- 4.1 mM-1 s-1 for cysteine (pH 7.4, 25°C); Homo sapiens [Libiad 2014]
- 4.2 mM-1 s-1 for homocysteine (pH 7.4, 25°C); Homo sapiens [Libiad 2014]
- 5.1 mM-1 s-1 for reduced glutathione (pH 7.4, 25°C); Homo sapiens [Libiad 2014]
- 5.31 mM-1 s-1 for duroquinone (recombinant mutant C332A, pH 8.0, 25°C); Thiocapsa roseopersicina [Duzs 2021]
- 5.52 mM-1 s-1 for Na2S (recombinant mutant C272A, pH 8.0, 25°C); Thiocapsa roseopersicina [Duzs 2021]
- 510 mM-1 s-1 for cyanide (with coenzyme Q and sulfide as cosubstrates, at pH 8.0 and 25°C); Homo sapiens [Jackson 2015]
- 5100 mM-1 s-1 for cyanide (cosubstrates sulfide, ubiquinone-1, pH 8.5, 25°C); Homo sapiens [Jackson 2012]
- 59.85 mM-1 s-1 for duroquinone (recombinant wild-type enzyme, pH 8.0, 25°C); Thiocapsa roseopersicina [Duzs 2021]
- 7.24 mM-1 s-1 for Na2S (recombinant mutant C49A, pH 8.0, 25°C); Thiocapsa roseopersicina [Duzs 2021]
- 7.85 mM-1 s-1 for Na2S (recombinant wild-type enzyme, pH 8.0, 25°C); Thiocapsa roseopersicina [Duzs 2021]
- 89.45 mM-1 s-1 for duroquinone (recombinant mutant C49A, pH 8.0, 25°C); Thiocapsa roseopersicina [Duzs 2021]

Specific activity:
- 0.018 µmol/min/mg (enzyme from washed membrane, in 10 mM HEPES, pH 7.4, 10 mM MgCl, 10 mM KCl, at 22°C); Pseudanabaena limnetica [Arieli 1994]
- 0.1 µmol/min/mg (crude extract, in 10 mM bis-Tris-HCl, pH 6.5, temperature not specified in the publication); Rhodobacter capsulatus [Schuetz 1997]
- 0.11 µmol/min/mg (cell-free extract, at pH 7.0, temperature not specified in the publication); Acidithiobacillus ferrooxidans [Wakai 2007]
- 0.127 µmol/min/mg (using 2,3-dimethyl-1,4-naphthoquinone as cosubstrate, at 50°C, pH 6.5); Acidianus ambivalens [Brito 2009]
- 0.194 µmol/min/mg (using menadione as cosubstrate, at 50°C, pH 6.5); Acidianus ambivalens [Brito 2009]
- 0.47 µmol/min/mg (using decylubiquinone as cosubstrate, at 50°C, pH 6.5); Acidianus ambivalens [Brito 2009]
- 0.531 µmol/min/mg (using caldariella quinone as cosubstrate, at 50°C, pH 6.5); Acidianus ambivalens [Brito 2009]
- 1.17 µmol/min/mg (unpurified enzyme, at pH 8.0 and 25°C); Homo sapiens [Jackson 2015]
- 1.88 µmol/min/mg (after 105fold purification, in 10 mM HEPES, pH 7.4, 10 mM MgCl, 10 mM KCl, at 22°C); Pseudanabaena limnetica [Arieli 1994]
- 12.7 µmol/min/mg (purified recombinant enzyme, at pH 7.4 and 47°C); Chlorobaculum tepidum [Shuman 2016]
- 20.55 µmol/min/mg (after 186.8fold purification, at pH 7.0, temperature not specified in the publication); Acidithiobacillus ferrooxidans [Wakai 2007]
- 3.5 µmol/min/mg (after 35fold purification, in 10 mM bis-Tris-HCl, pH 6.5, temperature not specified in the publication); Rhodobacter capsulatus [Schuetz 1997]
- 3.5 µmol/min/mg (in 50 mM Bis-Tris (pH 7.0), at 20°C); Aquifex aeolicus [Nuebel 2000]
- 55.4 µmol/min/mg (in 50 mM Tris-HCl (pH 7.5), temperature not specified in the publication); Allochromatium vinosum [Reinartz 1998]
- 580.8 µmol/min/mg (purified enzyme, at pH 8.0 and 25°C); Homo sapiens [Jackson 2015]
- 581 µmol/min/mg (pH 7.5, 25°C); Homo sapiens [Jackson 2012]
- 7.1 µmol/min/mg (purified enzyme, substrate decylubiquinone, pH 7.0, 40°C); Alkalihalobacillus clausii [Mannacharaju 2020]
- 71.4 µmol/min/mg (at 40°C, pH 7.4); Aquifex aeolicus [Marcia 2010a]

Function:
- reactive sulfur species (RSS) include inorganic polysulfide (HSnH, n>2), organic polysulfide (RSnH, n>2), and polysulfane (RSnR, n>2); Schizosaccharomyces pombe [Zhang 2021]
- residue Gly299 is only important for quinone reduction despite its proximity to bound FAD. Residues Phe337 and Phe362 are also important for quinone binding apparently by direct interaction with the quinone ring, whereas Lys359, postulated to hydrogen bond to the quinone, seems to have a more structural role. Three-dimensional homology model of Caldivirga maquilingensis SQR; Caldivirga maquilingensis [Lencina 2020]
- sulfane sulfur is zero valence sulfur in various forms, such as persulfide (RSSH), polysulfide (RSSnH and RSSnR, nx022), and elemental sulfur. Sulfane sulfur can act as either an electrophile or a nucleophile. The nucleophilic property allows cells to resist reactive oxygenspecies, and the electrophilic property causes protein persulfidation, affecting enzyme activities or signaling; Synechococcus sp. PCC 7002 [Liu 2020]
- evolution (SQR proteins are classified into six types (types I-VI, SqrA-F). The photosynthetic purple sulfur bacterium, Thiocapsa roseopersicina contains a type VI SQR enzyme (TrSqrF) having unusual catalytic parameters and four cysteines likely involved in the catalysis. Multiple sequence alignment of selected representative SQR proteins with conserved cysteines in the primary sequence of various sulfide:quinone oxidoreductases (Aquifex aeolicus and Thiocapsa roseopersicina residue numbering) with approximate location of conserved cysteines in relation to the isoalloxazine ring of FAD, based on the structures of various sulfide:quinone oxidoreductases, overview); Thiocapsa roseopersicina [Duzs 2021]
- evolution (SQRs belong to the two-dinucleotide-binding-domains flavoprotein (tDBDF) superfamily, characterized by the presence of two Rossmann fold domains known to stabilize the adenosine moieties of dinucleotides (e.g. FAD and NADH). SQRs are typically oligomeric flavoproteins with multiple copies of a single subunit of molecular mass of about 50 kDa. SQRs are associated with the prokaryotic cytoplasmic or periplasmic membrane or the inner mitochondrial membrane); Caldivirga maquilingensis [Lencina 2020]
- malfunction (a DELTAsqr mutant contains less cellular sulfur (S0) and has increased expression of key genes involved in photosynthesis, but it is less competitive than the wild-type in cocultures. Strain PCC7002 uses SQR to detoxify exogenous sulfide, enabling it to survive better than its DELTAsqr mutant in sulfide-rich environments. The wild-type strain PCC7002 and the complementation strain PCC7002DELTAsqr::sqr do not accumulate sulfide, but the mutant DELTAsqr does. The DELTAsqr mutant has a higher oxygen evolution rate than the wild-type. The increased oxygen evolution rate upon the DELTAsqr mutant is consistent with an acceleration of H2O oxidation to make up for the loss of H2S oxidation, phenotype, overview); Synechococcus sp. PCC 7002 [Liu 2020]
- malfunction (enzyme Sqr knockout leads to morphological changes and functional deficiencies of mitochondria and apoptosis in Schizosaccharomyces pombe. The Sqr knockout strain displays the same phenotypes as the cysteine-synthesis-deficient strain. Cysteine addition complements the effects caused by Sqr knockout. Sqr knockout also results in physiological changes. The DELTAsqr strain shows reduced cell viability compared to the wild-type strain when cultivated in YES medium. There are more cells of early apoptosis in DELTAsqr culture than that in wild-type culture. Sqr knockout impaires mitochondrial health. Phenotypes and transcription and metabolism changes caused by sqr knockout, overview); Schizosaccharomyces pombe [Zhang 2021]
- metabolism (SQR is involved in elemental sulfur oxidation in sulfur-grown cells); Acidithiobacillus ferrooxidans [Wakai 2007]
- metabolism (in Schizosaccharomyces pombe, Sqr is the main reactive sulfur species (RSS) producer in mitochondria, and RSS instead of H2S is used by cysteine synthase to synthesize cysteine. In terms of RSS metabolism, Schizosaccharomyces pombe does not contain genes encoding cystathionine beta-synthase (Cbs), cystathionine gamma-lyase (Cse), cysteinyl-tRNA synthetase 2 (Crs2), or persulfide dioxygenase (Pdo)); Schizosaccharomyces pombe [Zhang 2021]
- metabolism (mammalian mitochondria and heterotrophic bacteria oxidize sulfide via a pathway involving two key enzymes, sulfide:quinone oxidoreductase (SQR) and persulfide dioxygenase (PDO, EC 1.13.11.18). SQR oxidizes sulfide to polysulfide, which spontaneously reacts with glutathione (GSH) to produce glutathione persulfide (GSSH), PDO oxidizes GSSH to sulfite, which spontaneously reacts with polysulfide to produce thiosulfate. This pathway is common in heterotrophic bacteria. The relative electron transport rate (rETR) increases in the mutant); Synechococcus sp. PCC 7002 [Liu 2020]
- metabolism the enzyme plays a key role in the sulfide-dependent respiration and anaerobic photosynthesis; Acidithiobacillus ferrooxidans [Bauzai 2013]
- physiological function (SQR and the cytochrome bc complex are involved in sulfide-dependent respiration. Oxidation of sulfide by SQR is coupled, at least in part, to the proton-motive Q-cycle mechanism); Aquifex aeolicus [Nuebel 2000]
- physiological function (SQR is involved in sulfide detoxification, in sulfide-dependent energy conservation processes and potenatially in the homeostasis of the neurotransmitter sulfide); Acidianus ambivalens [Marcia 2010b]
- physiological function (SQR is involved in sulfide detoxification, in sulfide-dependent energy conservation processes and potentially in the homeostasis of the neurotransmitter sulfide); Aquifex aeolicus [Marcia 2010b]
- physiological function (human sulfide quinone oxidoreductase uses glutathione as an acceptor forming glutathione persulfide (GSSH), which is preferentially converted to thiosulfate by human rhodanese); Homo sapiens [Libiad 2014]
- physiological function (in bacteria, sulfide:quinone oxidoreductase (SQR) oxidizes sulfide to polysulfide, rhodanese speeds up the reaction of polysulfide with glutathione (GSH) to produce glutathione persulfide (GSSH), and persulfide dioxygenase (PDO) oxidizes GSSH to sulfite, which spontaneously reacts with polysulfide to produce thiosulfate. Ubiquinone is a cosubstrate in the reaction); Cupriavidus pinatubonensis [Gao 2017]
- physiological function (sulfide-quinone reductase catalyzes anoxygenic photosynthesis in Oscillatoria limnetica); Pseudanabaena limnetica [Arieli 1994]
- physiological function (sulfide-quinone reductase is essential for photoautotrophic growth on sulfide and is involved in energy conversion, but not in detoxification); Rhodobacter capsulatus [Schuetz 1999]
- physiological function (sulfide:quinone oxidoreductase (SQR) is a monotopic membrane flavoprotein present in all domains of life, with multiple roles including sulfide detoxification, homeostasis and energy generation by providing electrons to respiratory or photosynthetic electron transport chains); Caldivirga maquilingensis [Lencina 2020]
- physiological function (sulfide:quinone oxidoreductase (Sqr), which oxidizes hydrogen sulfide to reactive sulfur species (RSS), is indispensable to mitochondria health in the eukaryotic model microorganism Schizosaccharomyces pombe. RSS play critical functions in the cell, such as signaling, redox homeostasis maintenance, and metabolic regulation); Schizosaccharomyces pombe [Zhang 2021]
- physiological function (sulfide:quinone oxidoreductases are ubiquitous enzymes which have multiple roles: sulfide detoxification, energy generation by providing electrons to respiratory or photosynthetic electron transfer chains, and sulfide homeostasis); Caldivirga maquilingensis [Lencina 2013]
- physiological function (the toxic effect of sulfide is well known, inhibiting respiration by acting on cytochrome c oxidase in heterotrophic bacteria and photosynthesis by binding to metalloproteins of photosynthesis system II (PSII). Sulfide can reach high concentrations in specific habitats, such as hydrothermal vents and seeps and coastal mudflats. Synechococcus sp. strain PCC 7002 uses sulfide:quinone oxidoreductase to detoxify exogenous sulfide and to convert endogenous sulfide to cellular sulfane sulfur. SQR plays a detoxification role. Strain PCC7002 with SQR and persulfide dioxygenase (PDO, EC 1.13.11.18) oxidizes exogenous sulfide to tolerate high sulfide levels. Common presence of SQR in cyanobacteria. SQRs are widely distributed in microorganisms as well as in animal mitochondria. SQR oxidizes sulfide to polysulfide and transfers electrons into the electron transport chain in mitochondria, heterotrophic bacteria, chemolithotrophic bacteria, and photolithotrophic bacteria); Synechococcus sp. PCC 7002 [Liu 2020]
- structure homology modelling, molecular mechanics and molecular dynamics calculations, overview. Analysis of interactions between the protein and ligands, calculation of solvent accessible surface (SAS) and energy value. The structural stability of the alpha-helix in the C-terminus of enzyme SQR has an important influence on the structural stability of the whole protein; Thiobacillus denitrificans [Chen 2017]

References:
[Schuetz 1998] Schuetz, M.; Klughammer, C.; Griesbeck, C.; Quentmeier, A.; Friedrich, C.G.; Hauska, G. Sulfide-quinone reductase activity in membranes of the chemotrophic bacterium Paracoccus denitrificans GB17 (1998), Arch. Microbiol., 170, 353-360.
[Reinartz 1998] Reinartz, M.; Tschape, J.; Bruser, T.; Truper, H.G.; Dahl, C. Sulfide oxidation in the phototrophic sulfur bacterium Chromatium vinosum (1998), Arch. Microbiol., 170, 59-68.
[Nuebel 2000] Nuebel, T.; Klughammer, C.; Huber, R.; Hauska, G.; Schuetz, M. Sulfide:quinone oxidoreductase in membranes of the hyperthermophilic bacterium Aquifex aeolicus (VF5) (2000), Arch. Microbiol., 173, 233-244.
[Griesbeck 2002] Griesbeck, C.; Schuetz, M.; Schoedl, T.; Bathe, S.; Nausch, L.; Mederer, N.; Vielreicher, M.; Hauska, G. Mechanism of sulfide-quinone reductase investigated using site-directed mutagenesis and sulfur analysis (2002), Biochemistry, 41, 11552-11565.
[Brito 2009] Brito, J.A.; Sousa, F.L.; Stelter, M.; Bandeiras, T.M.; Vonrhein, C.; Teixeira, M.; Pereira, M.M.; Archer, M. Structural and functional insights into sulfide:quinone oxidoreductase (2009), Biochemistry, 48, 5613-5622.
[Marcia 2010a] Marcia, M.; Langer, J.D.; Parcej, D.; Vogel, V.; Peng, G.; Michel, H. Characterizing a monotopic membrane enzyme. Biochemical, enzymatic and crystallization studies on Aquifex aeolicus sulfide:quinone oxidoreductase (2010), Biochim. Biophys. Acta, 1798, 2114-2123.
[Wakai 2007] Wakai, S.; Tsujita, M.; Kikumoto, M.; Manchur, M.A.; Kanao, T.; Kamimura, K. Purification and characterization of sulfide:quinone oxidoreductase from an acidophilic iron-oxidizing bacterium, Acidithiobacillus ferrooxidans (2007), Biosci. Biotechnol. Biochem., 71, 2735-2742.
[Theissen 2008] Theissen, U.; Martin, W. Sulfide:quinone oxidoreductase (SOR) from the lugworm Arenicola marina shows cyanide- and thioredoxin-dependent activity (2008), FEBS J., 275, 1131-1139.
[Schuetz 1999] Schuetz, M.; Maldener, I.; Griesbeck, C.; Hauska, G. Sulfide-quinone reductase from Rhodobacter capsulatus: requirement for growth, periplasmic localization, and extension of gene sequence analysis (1999), J. Bacteriol., 181, 6516-6523.
[Bronstein 2000] Bronstein, M.; Schuetz, M.; Hauska, G.; Padan, E.; Shahak, Y. Cyanobacterial sulfide-quinone reductase: cloning and heterologous expression (2000), J. Bacteriol., 182, 3336-3344.
[Arieli 1994] Arieli, B.; Shahak, Y.; Taglicht, D.; Hauska, G.; Padan, E. Purification and characterization of sulfide-quinone reductase, a novel enzyme driving anoxygenic photosynthesis in Oscillatoria limnetica (1994), J. Biol. Chem., 269, 5705-5711.
[Schuetz 1997] Schuetz, M.; Shahak, Y.; Padan, E.; Hauska, G. Sulfide-quinone reductase from Rhodobacter capsulatus. Purification, cloning, and expression (1997), J. Biol. Chem., 272, 9890-9894.
[Cherney 2010] Cherney, M.M.; Zhang, Y.; Solomonson, M.; Weiner, J.H.; James, M.N. Crystal structure of sulfide:quinone oxidoreductase from Acidithiobacillus ferrooxidans: insights into sulfidotrophic respiration and detoxification (2010), J. Mol. Biol., 398, 292-305.
[Marcia 2010b] Marcia, M.; Ermler, U.; Peng, G.; Michel, H. A new structure-based classification of sulfide:quinone oxidoreductases (2010), Proteins, 78, 1073-1083.
[Jackson 2012] Jackson, M.; Melideo, S.; Jorns, M. Human sulfide:Quinone oxidoreductase catalyzes the first step in hydrogen sulfide metabolism and produces a sulfane sulfur metabolite (2012), Biochemistry, 51, 6804-6815.
[Lencina 2013] Lencina, A.M.; Ding, Z.; Schurig-Briccio, L.A.; Gennis, R.B. Characterization of the type III sulfide:quinone oxidoreductase from Caldivirga maquilingensis and its membrane binding (2013), Biochim. Biophys. Acta, 1827, 266-275.
[Libiad 2014] Libiad, M.; Yadav, P.; Vitvitsky, V.; Martinov, M.; Banerjee, R. Organization of the human mitochondrial hydrogen sulfide oxidation pathway (2014), J. Biol. Chem., 289, 30901-30910.
[Zhang 2014] Zhang, Y.; Weiner, J. Characterization of the kinetics and electron paramagnetic resonance spectroscopic properties of Acidithiobacillus ferrooxidans sulfide quinone oxidoreductase (SQR) (2014), Arch. Biochem. Biophys., 564, 110-119 .
[Bauzai 2013] Bauzai, A.; Quinonero, D.; Deya, P.; Frontera, A. On the importance of anion-pi interactions in the mechanism of sulfide quinone oxidoreductase (2013), Chem. Asian J., 8, 2708-2713 .
[Shuman 2016] Shuman, K.; Hanson, T. A sulfide quinone oxidoreductase from Chlorobaculum tepidum displays unusual kinetic properties (2016), FEMS Microbiol. Lett., 363, 1-8 .
[Landry 2017] Landry, A.; Ballou, D.; Banerjee, R. H2S oxidation by nanodisc-embedded human sulfide quinone oxidoreductase (2017), J. Biol. Chem., 292, 11641-11649 .
[Jackson 2015] Jackson, M.R.; Melideo, S.L.; Jorns, M.S. Role of human sulfide quinone oxidoreductase in H2S metabolism (2015), Methods Enzymol., 554, 255-270 .
[Gao 2017] Gao, R.; Liu, H.; Xun, L. Cytoplasmic localization of sulfide quinone oxidoreductase and persulfide dioxygenase of Cupriavidus pinatubonensis JMP134 (2017), Appl. Environ. Microbiol., 83, e01820-17 .
[Mannacharaju 2020] Mannacharaju, M.; Chittybabu, S.; Sheikh John, S.; Somasundaram, S.; Ganesan, S. Bio catalytic oxidation of sulphide laden wastewater from leather industry using sulfide Quinone oxidoreductase immobilized bio reactor (2020), Biocatal. Biotransform., 38, 123-137 .
[Lencina 2020] Lencina, A.M.; Gennis, R.B.; Schurig-Briccio, L.A. The oligomeric state of the Caldivirga maquilingensis type III sulfide quinone oxidoreductase is required for membrane binding (2020), Biochim. Biophys. Acta, 1861, 148132 .
[Duzs 2021] Duzs, A.; Miklovics, N.; Paragi, G.; Rakhely, G.; Toth, A. Insights into the catalytic mechanism of type VI sulfide quinone oxidoreductases (2021), Biochim. Biophys. Acta, 1862, 148337 .
[Liu 2020] Liu, D.; Zhang, J.; Lue, C.; Xia, Y.; Liu, H.; Jiao, N.; Xun, L.; Liu, J. Synechococcus sp. strain PCC 7002 uses sulfide quinone oxidoreductase to detoxify exogenous sulfide and to convert endogenous sulfide to cellular sulfane sulfur (2020), mBio, 11, e03420-19 .
[Chen 2017] Chen, X.; Meng, Z.; Luo, Y.; Rong, X.; Li, S. Structure and activity of sulfide quinone oxidoreductase and its mutants from Thiobacillus denitrificans ATCC 25259 (2017), Mod. Food Sci. Technol., 33, 46-55 .
[Zhang 2021] Zhang, X.; Xin, Y.; Chen, Z.; Xia, Y.; Xun, L.; Liu, H. Sulfide-quinone oxidoreductase is required for cysteine synthesis and indispensable to mitochondrial health (2021), Redox Biol., 47, 102169 .